A lipid-related gene of Arabidopsis thaliana (LIPID MAPS Proteome Database).

GO function: phosphoric diester hydrolase activity (IEA)
GO process: lipid metabolic process (IEA)
GO component: plasma membrane (IDA)
Domains: PLC-like phosphodiesterase, TIM beta/alpha-barrel domain; Phospholipase C, phosphatidylinositol-specific , X domain

Name of this entry: AT4G36945, PLC-like phosphodiesterases superfamily protein (Arabidopsis thaliana).